MIR500A (Homo sapiens): relations recorded in Comparative Toxicogenomics Database

MIR500A is affected by biphenyl-4-amine [PMID 24857880]; sodium arsenite [PMID 34032870].